Regulation of insulin secretion

Organism: Homo sapiens
Source: Reactome R-HSA-422356; GO: regulation of insulin secretion (GO:0050796)

Pancreatic beta cells integrate signals from several metabolites and hormones to control the secretion of insulin. In general, glucose triggers insulin secretion while other factors can amplify or inhibit the amount of insulin secreted in response to glucose. Factors which increase insulin secretion include the incretin hormones Glucose-dependent insulinotropic polypeptide (GIP and glucagon-like peptide-1 (GLP-1), acetylcholine, and fatty acids. Factors which inhibit insulin secretion include adrenaline and noradrenaline.
Increased blood glucose levels from dietary carbohydrate play a dominant role in insulin release from the beta cells of the pancreas. Glucose catabolism in the beta cell is the transducer that links increased glucose levels to insulin release. Glucose uptake and glycolysis generate cytosolic pyruvate; pyruvate is transported to mitochondria and converted both to oxaloacetate which increases levels of TCA cycle intermediates, and to acetyl-CoA which is oxidized to CO2 via the TCA cycle. The rates of ATP synthesis and transport to the cytosol increase, plasma membrane ATP-sensitive inward rectifying potassium channels (KATP channels) close, the membrane depolarizes, and voltage-gated calcium channels in the membrane open (Muoio and Newgard 2008; Wiederkehr and Wollheim 2006).
Elevated calcium concentrations near the plasma membrane cause insulin secretion in two phases: an initial high rate within minutes of glucose stimulation and a slow, sustained release lasting longer than 30 minutes. In the initial phase, 50-100 insulin granules already docked at the membrane are exocytosed. Exocytosis is rendered calcium-dependent by Synaptotagmin V/IX, a calcium-binding membrane protein located in the membrane of the docked granule, although the exact action of Synapototagmin in response to calcium is unknown. Calcium also causes a translocation of reserve granules within the cell towards the plasma membrane for release in the second, sustained phase of secretion. Human cells contain L-type (continually reopening), P/Q-type (long burst), R-type (long burst), and T-type (short burst) calcium channels and these partly account for differences between the two phases of secretion. Other factors that distinguish the two phases are not yet fully known (Bratanova-Tochkova et al. 2002; Henquin 2000; MacDonald et al. 2005).
PMID: 11078440, 16556766, 16321791, 11815463, 18200017

Parent pathway: Integration of energy metabolism
Sub-pathways:
- Acetylcholine regulates insulin secretion
- Glucagon-like Peptide-1 (GLP1) regulates insulin secretion
- Adrenaline,noradrenaline inhibits insulin secretion
- Free fatty acids regulate insulin secretion

Steps, following the curated links (steps without a link are placed after those that make their inputs):

Step 1. Transport of Extracellular Glucose to the Cytosol by GLUT1 and GLUT2
Inputs: Glc [extracellular region]
Outputs: Glc [cytosol]
Catalyst: GLUT1,2 [plasma membrane], D-glucose transmembrane transporter activity
Human pancreatic beta cells express glucose transporters 1 and (GLUT1, GLUT2), which are responsible for uptake of glucose from the extracellular medium into the cytosol. (Rodent pancreatic beta cells express only Glut2.)
Where:
  Glc = D-glucopyranose
  GLUT1,2 = any of GLUT1 / SLC2A1 tetramer, GLUT2 tetramer
  GLUT1 / SLC2A1 tetramer = complex of 4 SLC2A1
  GLUT2 tetramer = complex of 4 SLC2A2
PMID: 8987985, 7593639, 7929812, 7589840, 17380317, 9751501, 11780755, 8027028, 8457197

Step 2. KCNJ11 tetramer:ABCC8 tetramer binds 4xATP, closing the channel
Inputs: KCNJ11 tetramer:ABCC8:Mg2+:ADP tetramer [plasma membrane] + 4 ATP [cytosol]
Outputs: KCNJ11:ATP tetramer:ABCC8 tetramer [plasma membrane] + 4 Mg2+:ADP [cytosol]
Catalyst: KCNJ11 tetramer:ABCC8:Mg2+:ADP tetramer [plasma membrane], ATP binding (active unit: ABCC8)
Activators (+): Epac1:cAMP Complex [plasma membrane] | RAPGEF4:cAMP Complex [plasma membrane] | Glc [cytosol] | PRKACA,PRKACB,PRKACG [cytosol]
Negative regulators: Zn2+ [extracellular region]
The beta-cell ATP-sensitive potassium channel (KATP channel) comprise the tetrameric ATP-sensitive inward rectifier potassium channel 11 (KCNJ11, Kir6.2) and the tetrameric channel regulator ATP-binding cassette sub-family C member 8 (ABCC8). When the ATP/ADP ratio is high, the KCNJ11 (Kir6.2) subunit binds ATP and the channel closes. Conversely, when the ADP:ATP ratio is high, the ABCC8 (SUR1) subunit binds magnesium-ADP and the channel is open.
The KATP channels in the beta cell are inwardly rectifying (allowing potassium ions to pass out of the cell) and are partially responsible for maintaining the resting potential of the cell, about -70 mV. Closure of the KATP channels causes a depolarization (a reduction in the voltage differential) across the plasma membrane.
The antidiabetic activity of sulfonylurea drugs such as acetohexamide, tolbutamide, glipzide, glibenclamide, and glimepiride is due to their binding ABCC8 (SUR1) subunits and inhibiting potassium efflux.
Epac2 is activated by binding cAMP, forms a complex with inward rectifying ATP-sensitive potassium channels, ands acts to inhibit (close) the channels.
Activated PKA promotes the closing of inward rectifying potassium channels thus leading to depolarization of the plasma membrane of the beta cell and, via opening of voltage-gated calcium channels, causing exocytosis of insulin granules. PKA presumably acts by phosphorylating the potassium channel, but this is not certain.
Epac1 is activated by binding cAMP, forms a complex with inward rectifying ATP-sensitive potassium channels, and acts to inhibit (close) the channels.
Where:
  KCNJ11 tetramer:ABCC8:Mg2+:ADP tetramer = complex of 4 KCNJ11, 4 ABCC8:Mg2+:ADP
  ABCC8:Mg2+:ADP = complex of Mg2+:ADP, ABCC8
  Mg2+:ADP = complex of Mg2+, ADP(3-)
  KCNJ11:ATP tetramer:ABCC8 tetramer = complex of 4 ABCC8, 4 KCNJ11:ATP
  KCNJ11:ATP = complex of KCNJ11, ATP
  Epac1:cAMP Complex = complex of cAMP, RAPGEF3
  cAMP = 3',5'-cyclic AMP(1-)
  RAPGEF4:cAMP Complex = complex of RAPGEF4, 2 cAMP
  PRKACA,PRKACB,PRKACG = any of PRKACA, PRKACB, PRKACG
PMID: 11078440, 20086079, 17919183, 19587354, 10866047, 17021801, 16556766, 16513675, 10868950, 10206966, 17380317, 16332676, 10194514, 18346985, 18596924
Follows, from another pathway: PKA:AKAP79:IQGAP1 complex dissociates to active PKA subunits in response to cAMP (in Glucagon-like Peptide-1 (GLP1) regulates insulin secretion)
Followed by: step 3

Step 3. Calcium Influx through Voltage-gated Calcium Channels
Inputs: Ca2+ [extracellular region]
Outputs: Ca2+ [cytosol]
Catalyst: Voltage-gated Calcium Channels (pancreatic beta cell) [plasma membrane], voltage-gated calcium channel activity
Voltage-gated calcium channels respond to a change in voltage across the plasma membrane by opening and allowing free movement of calcium ions. In an unstimulated cell the concentration of calcium ions outside the cells is higher than inside due to calcium transporters so channel opening results in an influx of calcium into the cytosol. In the cytosol the calcium ions cause an immediate exocytosis of the readily releasable pool of docked insulin granules as well as a migration of reserve granules toward the plasma membrane where they will be released during the second, sustained phase of insulin secretion.
Mouse and human beta cells are known to contain L type channels Cav1.2 and Cav1.3, both of which have been shown to physically associate with docked insulin granules via Syntaxin1A. Cav1.2 and Cav1.3 predominate in the initial rapid release of insulin. Human beta cells also contain the P/Q type channel Cav2.1 and the R type channel Cav2.3. Cav2.3 is involved in regulating the second, sustained phase of insulin release but signaling and regulatory differences between the two phases of secretion are not fully characterized. Human cells also exhibit T-type (brief burst) calcium currents but the responsible channel has not been identified.
Where:
  Voltage-gated Calcium Channels (pancreatic beta cell) = any of Voltage-gated Calcium Channel, L-type 1.2, Voltage-gated Calcium Channel, L-type, 1.3, Voltage-gated Calcium Channel, P,Q-type 2.1, Voltage-gated Calcium Channel, R-type 2.3
  Voltage-gated Calcium Channel, L-type 1.2 = complex of CACNA2D2(19-1150), CACNA1C, Beta Subunit of Voltage-dependent Calcium Channel (pancreatic beta cell)
  Beta Subunit of Voltage-dependent Calcium Channel (pancreatic beta cell) = any of CACNB2, CACNB3
  Voltage-gated Calcium Channel, L-type, 1.3 = complex of CACNA2D2(19-1150), Beta Subunit of Voltage-dependent Calcium Channel (pancreatic beta cell), CACNA1D
  Voltage-gated Calcium Channel, P,Q-type 2.1 = complex of CACNA2D2(19-1150), CACNA1A, Beta Subunit of Voltage-dependent Calcium Channel (pancreatic beta cell)
  Voltage-gated Calcium Channel, R-type 2.3 = complex of CACNA2D2(19-1150), CACNA1E, Beta Subunit of Voltage-dependent Calcium Channel (pancreatic beta cell)
PMID: 11815462, 16868246, 10424882, 1309948, 15504896, 16513675, 11815463, 17660294, 15000528, 11815460, 15585596
Follows, from another pathway: Potassium voltage-gated channels close in reponse to PKA (in Glucagon-like Peptide-1 (GLP1) regulates insulin secretion)
Followed by: step 6

Step 4. IP3 binds to the IP3 receptor, opening the endoplasmic reticulum Ca2+ channel
Inputs: 4 IP3 [cytosol] + ITPR tetramers [endoplasmic reticulum membrane]
Outputs: ITPR:I(1,4,5)P3 tetramer [endoplasmic reticulum membrane]
Catalyst: ITPR tetramers [endoplasmic reticulum membrane], ligand-gated calcium channel activity
The IP3 receptor (IP3R) is an IP3-gated calcium channel. It is a large, homotetrameric protein, similar to other calcium channel proteins such as ryanodine. The four subunits form a 'four-leafed clover' structure arranged around the central calcium channel. Binding of ligands such as IP3 results in conformational changes in the receptor's structure that leads to channel opening.
Where:
  IP3 = 1D-myo-inositol 1,4,5-trisphosphate(6-)
  ITPR tetramers = any of ITPR1 tetramer, ITPR2 tetramer, ITPR3 tetramer
  ITPR1 tetramer = complex of 4 ITPR1
  ITPR2 tetramer = complex of 4 ITPR2
  ITPR3 tetramer = complex of 4 ITPR3
  ITPR:I(1,4,5)P3 tetramer = complex of 4 IP3, ITPR tetramers
Follows, from another pathway: PLC gamma 2-mediated PIP2 hydrolysis (in GPVI-mediated activation cascade); PLC-gamma1 hydrolyses PIP2 (in FCGR3A-mediated IL10 synthesis); BLNK (SLP-65) Signalosome hydrolyzes phosphatidyinositol bisphosphate forming diacylglycerol and inositol-1,4,5-trisphosphate (in Antigen activates B Cell Receptor (BCR) leading to generation of second messengers); Active PLCG1 hydrolyses PIP2 (in Role of phospholipids in phagocytosis); PI(4,5)P2 is hydrolysed to I(1,4,5)P3 and DAG by cytosolic PLC[2] at the plasma membrane (in Synthesis of IP3 and IP4 in the cytosol); PI(4,5)P2 is hydrolysed to I(1,4,5)P3 and DAG by tethered PLC[1] at the plasma membrane (in Synthesis of IP3 and IP4 in the cytosol); PL(C)D4:3xCa2+ hydrolse PI(4,5)P2 to I(1,4,5)P3 and DAG at the ER membrane (in Synthesis of IP3 and IP4 in the cytosol); I(1,3,4,5)P4 is dephosphorylated to I(1,4,5)P3 by PTEN in the cytosol (in Synthesis of IP3 and IP4 in the cytosol); I(1,4,5)P3 transports from the ER lumen to the cytosol (in IPs transport between ER lumen and cytosol); Activated Phospholipase C beta-1 hydrolyzes 1-Phosphatidyl-D-myo-inositol 4,5-bisphosphate (in Acetylcholine regulates insulin secretion); PIP2 hydrolysis (in PLC beta mediated events); PLC beta-mediated PIP2 hydrolysis (in G beta:gamma signalling through PLC beta)
Followed by: step 5
Leads on, in another pathway, to: Decreasing cGMP concentration promotes intracellular Ca2+ release in response to WNT (in Ca2+ pathway)

Step 5. IP3R:I(1,4,5)P3 tetramer transports Ca2+ from ER lumen to cytosol
Inputs: Ca2+ [endoplasmic reticulum lumen]
Outputs: Ca2+ [cytosol]
Catalyst: ITPR:I(1,4,5)P3 tetramer [endoplasmic reticulum membrane], ligand-gated calcium channel activity (active unit: ITPR tetramers)
Activators (+): IP3 [cytosol]
Negative regulators: AHCYL1:NAD+:ITPR1:I(1,4,5)P3 tetramer [endoplasmic reticulum membrane] (active unit: AHCYL1:NAD+)
IP3 promotes the release of intracellular calcium.
Where:
  AHCYL1:NAD+:ITPR1:I(1,4,5)P3 tetramer = complex of ITPR:I(1,4,5)P3 tetramer, AHCYL1:NAD+
  AHCYL1:NAD+ = complex of AHCYL1, NAD
Follows, from another pathway: Active PLCG1 hydrolyses PIP2 (in Role of phospholipids in phagocytosis)
Followed by: step 6
Leads on, in another pathway, to: Protein Kinase C beta (PKC-beta, PRKCB) is activated (in Activation of NF-kappaB in B cells); DAG and Ca+2 bind to PKC and tether it to membrane (in VEGFR2 mediated cell proliferation); STIM1 oligomerizes (in Antigen activates B Cell Receptor (BCR) leading to generation of second messengers); Calcium binds calmodulin (in Inactivation, recovery and regulation of the phototransduction cascade); Ca-dependent events

Step 6. Exocytosis of Insulin
Inputs: 3 Ca2+ [cytosol] + 6xInsulin:2xZn2+:Ca2+ (docked granule) [secretory granule lumen] + VAMP2 [secretory granule membrane] + STX1A:STXBP1 [plasma membrane] + SYT5 [secretory granule membrane] + SNAP25 {S-palmitoyl-L-cysteine at 85, S-palmitoyl-L-cysteine at 88, S-palmitoyl-L-cysteine at 90, S-palmitoyl-L-cysteine at 92} [plasma membrane] + INS(57-87) [secretory granule lumen]
Outputs: 4 Ca2+ [extracellular region] + 6 Insulin [extracellular region] + SNARE Complex [plasma membrane] + 2 Zn2+ [extracellular region] + STXBP1 [plasma membrane] + INS(57-87) [extracellular region]
Catalyst: Core SNARE Complex [plasma membrane], SNARE binding
Negative regulators: Potassium Channel, open (pancreatic beta cell) [plasma membrane] | Voltage-gated Calcium Channels Type Cav1 (closed) [plasma membrane] | G-alpha(i,o):GTP [plasma membrane]
Exocytosis of insulin-zinc granules occurs by the calcium-dependent fusion of the membrane of the secretory granule with the plasma membrane. In general, exocytosis proceeds by formation of a "SNARE pair", a complex between a SNARE-type protein on the granule and a SNARE-type protein on the plasma membrane. (The interaction is between coiled coil domains on each SNARE-type protein.)
In the particular case of insulin granules in beta cells, the SNARE protein on the granule is Synaptobrevin2/VAMP2 and the SNARE protein on the plasma membrane is Syntaxin1A in a complex with SNAP-25. Unc18-1 binds Syntaxin1A and thereby prevents association with Synaptobrevin2 until dissociation of Unc18-1. Syntaxin 4 is also involved and binds filamentous actin but its exact role is unknown.
Insulin exocytosis occurs in two phases: 1) a rapid release of about 100 of the 1000 docked granules within the first 5 minutes of glucose stimulation and 2) a subsequent slow release over 30 minutes or more due to migration of internal granules to the plasma membrane. Data from knockout mice show that Syntaxin 1A is involved in rapid release but not slow release, whereas Syntaxin 4 is involved in both types of release.
Calcium dependence of membrane fusion is conferred by Synaptotagmin V, which binds calcium ions and associates with the Syntaxin1A-Synaptobrevin2 pair. The exact mechanism of Synaptotagmin's action is unknown. The migration of internal granules to the plasma membrane during slow release is also calcium dependent.
Microscopically, exocytosis is seen to occur as a "kiss and run" process in which the membrane of the secretory granule fuses transiently with the plasma membrane to form a small pore of about 4 nm between the interior of the granule and the exterior of the cell. Only a portion of the insulin in a granule is secreted after which the pore closes and the vesicle is recaptured back into the cell. Dynamin-1 and NSF may play a role in recapture but the mechanism is not fully known.
The major effect of adrenaline and noradrenaline on insulin secretion is the inhibition of exocytosis of pre-existing insulin secretory granules. The inhibition occurs at a "distal site", that is, the effect is most pronounced on granules already near the cytosolic face of the plasma membrane. The effect is caused by the Gi/o alpha:GTP complex but the exact mechanism by which Gi/o alpha:GTP inhibits exocytosis is unknown. On release, the higher pH in the extracellular region favours dissociation of Zn2+ from insulin. The insulin hexamer becomes unstable at this higher pH and it dissociates into the active insulin monomer.
The major effect of adrenaline and noradrenaline on insulin secretion is the inhibition of exocytosis of pre-existing insulin secretory granules. The inhibition occurs at a "distal site", that is, the effect is most pronounced on granules already near the cytosolic face of the plasma membrane. The effect is caused by the Gi/o alpha:GTP complex but the exact mechanism by which Gi/o alpha:GTP inhibits exocytosis is unknown.
Where:
  6xInsulin:2xZn2+:Ca2+ (docked granule) = complex of 6 INS(25-54):INS(90-110), Ca2+, 2 Zn2+
  INS(25-54):INS(90-110) = complex of 4xHC-INS(90-110), 2xHC-INS(25-54)
  4xHC-INS(90-110): with L-cystine (cross-link) at 95, L-cystine (cross-link) at 96, L-cystine (cross-link) at 109
  2xHC-INS(25-54): with L-cystine (cross-link) at 31, L-cystine (cross-link) at 43
  STX1A:STXBP1 = complex of STXBP1, STX1A
  Insulin = complex of 2xHC-INS(25-54), 4xHC-INS(90-110)
  SNARE Complex = complex of 3 Ca2+, VAMP2, SYT5, STX1A, SNAP25 {S-palmitoyl-L-cysteine at 85, S-palmitoyl-L-cysteine at 88, S-palmitoyl-L-cysteine at 90, S-palmitoyl-L-cysteine at 92}
  Core SNARE Complex = complex of VAMP2, STX1A
  Voltage-gated Calcium Channels Type Cav1 (closed) = any of Voltage-gated Calcium Channel, L-type 1.2, Voltage-gated Calcium Channel, L-type, 1.3
  G-alpha(i,o):GTP = complex of G alpha (i,o) (candidates), GTP
  G alpha (i,o) (candidates) = any of GNAI1, GNAI2
PMID: 12887316, 17900700, 9914469, 7641683, 8997178, 16443778, 16714477, 11815463, 12684222, 11873862, 12403834, 11815450, 14514350, 15572341, 18162464
Follows, from another pathway: ER calcium channels open in response to activated PKA (in Glucagon-like Peptide-1 (GLP1) regulates insulin secretion)

Step 7. Meglitinides bind ABCC8
Inputs: KCNJ11 tetramer:ABCC8:Mg2+:ADP tetramer [plasma membrane] + Meglitinides [extracellular region]
Outputs: ABCC8:Meglitinides [plasma membrane]
The KATP channel is a hetero-octameric complex of two different types of protein subunits: an inwardly rectifying K+ channel (KIR, subunit 6.x) and a sulfonylurea receptor (SUR). More than one isoform exists for both proteins: Kir6.1, Kir6.2 and SUR1, SUR2A, SUR2B. The subunits that are predominantly expressed in pancreatic β-cells are Kir6.2 and SUR1. In the pancreatic β-cell, the meglitinide class of drugs block KATP channels to stimulate insulin secretion. This action is a treatment for type 2 diabetes.
The first meglitinide, repaglinide (trade name Prandin), was FDA-approved in 1997 and is an insulin secretagogue used for the management of type 2 (non-insulin-dependent) diabetes mellitus (NIDDM2) (Balfour & Faulds 1998, Culy & Jarvis 2001). Studies suggest repaglinide associates with the sulfonylurea receptor SUR1 (ABCC8) subunit and stimulates insulin secretion by blocking ATP-dependent potassium channels (KATP) (Hansen et al. 2002, 2005, Ding et al. 2019). Such inhibition results in membrane depolarization and calcium influx through voltage-gated calcium channels leading to an increase in intracellular calcium and subsequent exocytosis of insulin-containing granules. Since the action of repaglinide involves promoting insulin release from pancreatic β cells, a major concern is hypoglycemia (Leonard et al. 2018).
The second meglitinide to be introduced was nateglinide (trade name Starlix), approved by the FDA in 2000 and the EMA in 2001. Like repaglinide, nateglinide is also thought to bind competitively to SUR1, inhibiting KATP channels and stimulating insulin secretion from pancreatic β cells. Nateglinide binds rapidly to SUR1, and it dissociates from it extremely rapidly in a manner of seconds, giving nateglinide a unique "fast on-fast off" effect (Hu et al. 2000). This provides good control of postprandial hyperglycemia when taken immediately before meals (Norman & Rabasseda 2001). The fast on-off effect of nateglinide also reduces the risk of hypoglycemia.
The third meglitinide used to treat NIDDM2 is mitiglinide (trade name Glufast), a rapidly-acting insulin secretion stimulant (Phillippe & Wargo 2013). It is approved in Japan for the treatment of NIDDM2 but has yet to gain FDA approval in the US. As with other meglitinides, mitiglinide is thought to elicit its action by associating with the SUR1 subunit and blocking the activity of the KATP channel, leading to insulin release (Reimann et al. 2001, Sunaga et al. 2001).
Where:
  Meglitinides = any of nateglinide, AGEE-623ZW, mitiglinide
  nateglinide = nateglinide [Guide to Pharmacology:6833]
  AGEE-623ZW = repaglinide [Guide to Pharmacology:6841]
  mitiglinide = mitiglinide [PubChem Compound:121891]
  ABCC8:Meglitinides = complex of KCNJ11 tetramer:ABCC8:Mg2+:ADP tetramer, Meglitinides
PMID: 12764427, 31067468, 11264248, 29108130, 10773014, 12196472, 11716850, 11577798, 23992284, 15678092, 9739505

Step 8. SU drugs bind ABCC8 (in KCNJ11 tetramer:ABCC8:Mg2+:ADP tetramer)
Inputs: KCNJ11 tetramer:ABCC8:Mg2+:ADP tetramer [plasma membrane] + SU drugs [extracellular region]
Outputs: ABCC8:SU drugs [plasma membrane]
Sulfonylurea (SU) drugs represent a group of anti-hyperglycemic agents used mainly in the treatment of type 2 diabetes mellitus (T2DM) for over 60 years. They can be utilized as adjuvant therapy with any other class of oral diabetic medications besides meglitinides or can be considered in patients intolerant or have a contraindication to metformin. They are commonly divided into first and second generations. Examples of first-generation SUs include chlorpropamide, tolazamide, and tolbutamide, while second-generation SUs include glipizide, gliclazide, and glyburide. Glimepiride is sometimes also referred to as a third-generation medication. Chlorpropamide, glyburide, and glimepiride have a prolonged duration of action when compared to short-acting medications such as gliclazide and tolbutamide. Due to their low cost, wide availability and effectiveness, SUs have remained a frequently prescribed medication, despite potential hypoglycemic risks (Mizuno et al. 2008, Lorenzati et al. 2010, Carbone et al. 2018).
SUs stimulate insulin secretion from pancreatic β-cells primarily by closing ATP-sensitive K+ channels (KATP) in the β-cell plasma membrane. They are primarily thought to act by binding to the SUR subunit of KATP and inducing channel closure. However, the channel is still able to open to a limited extent when the drug is bound, so that high-affinity SU inhibition is not complete, even at saturating drug concentrations. Tolbutamide and gliclazide block channels containing SUR1 (aka ABCC8) (found in pancreatic beta-cells) (Gribble et al. 1998, de Wet & Proks 2015), but not SUR2 (found in cardiac and smooth muscle cells), whereas glibenclamide, glimepiride, repaglinide, and meglitinide can block both types of channels. Animal experiments revealed KATP channels possess both high-affinity- and low-affinity-binding sites for SUs and meglitinides (Gribble et al. 1997, Ashfield et al. 1999, Proks et al. 2002). Binding of the SU tolbutamide to the high affinity site on SUR1 abolishes the stimulatory action of MgADP on the KATP channel and is thought to be the primary mechanism by which tolbutamide inhibits the KATP channel ().
1st generation SUs have increased risk of mortality due to cardiovascular events and have been superseded by 2nd generation SUs. The first generation SU tolbutamide (trade name Orinase) is an oral SU hypoglycaemic agent used to treat T2DM (Recant & Fischer 1957). Its proposed mechanism of action is thought to occur through interaction with the SUR1 subunit of KATP channels (Babenko et al. 1999). Chlorpropamide (trade name Diabinese) is a long-acting first-generation SU used to treat T2DM. Its longer-acting nature increases the risk of hypoglycemia so is not recommended for the elderly and patients with mild to moderate hepatic and renal impairment (Shorr et al. 1996). Tolazamide (trade name Tolinase) was FDA-approved in 1986 and is used to treat T2DM (McKendry & Gfeller 1967, Firth et al. 1986). Although its exact mechanism of action is unknown, it likely binds to SUR1 of KATP channels, blocking channel activity.
2nd generation SUs are widely employed worldwide as the mainstay of anti-diabetic therapy. Glipizide (trade name Glucotrol) is a 2nd-gen SU used to treat T2DM (Prendergast 1984). Approved in the US since 1984. Glipizide displays rapid absorption and onset of action with the shortest half-life and duration of action, reducing the risk for long-lasting hypoglycemia that is often observed with other anti-diabetic agents (Melander & Wåhlin-Boll 1983). Gliclazide (trade name Diamicron) was FDA-approved in 1972 is an anti-diabetic medication used to treat T2DM. Gliclazide is considered a second-generation SU which presents a higher potency and a shorter half-life than other SUs (Harrower 2000). While it was shown to have the same efficacy as glimepiride, a European GUIDE study showed that it has approximately 50% less hypoglycaemic confirmed episodes in comparison with glimepiride (Schernthaner et al. 2004).
Glyburide (aka glibenclamide, trade name Diabeta, Flycron) is a second-generation SU drug which was FDA-approved in 1984 and id 200 times more potent than tolbutamide. Glyburide has a therapeutic effectiveness comparable to that of the first-generation sulfonylurea chlorpropamide but with a lower frequency of adverse effects. Glyburide should not be prescribed to diabetic patients with liver disease, significant renal disease or elderly patients (Prendergast 1984, Feldman 1985). This medication is a major cause of medication-induced hypoglycemia and the risk is greater than with other SUs (Gangji et al. 2007). Glimepiride, introduced in 1995, is a second-generation sulfonylurea (SU) drug used for the management of T2DM (Massi-Benedetti 2003). Compared to glipizide, another second-generation SU drug, glimepiride has a longer duration of action. It is sometimes classified as a third-generation SU because it has larger substitutions than other second-generation SUs (Basit et al. 2012).
Where:
  SU drugs = any of tolbutamide, chlorpropamide, tolazamide, glipizide, gliclazide, glyburide, glimepiride
  tolbutamide = tolbutamide [Guide to Pharmacology:6848]
  chlorpropamide = chlorpropamide [Guide to Pharmacology:6801]
  tolazamide = tolazamide [Guide to Pharmacology:6847]
  glipizide = glipizide [Guide to Pharmacology:6821]
  gliclazide = gliclazide [PubChem Compound:3475]
  glyburide = glibenclamide [Guide to Pharmacology:2414]
  glimepiride = glimepiride [Guide to Pharmacology:6820]
  ABCC8:SU drugs = complex of KCNJ11 tetramer:ABCC8:Mg2+:ADP tetramer, SU drugs
PMID: 27713388, 18220763, 9726229, 9350615, 6424440, 6435940, 3517644, 10526167, 11078469, 12475777, 8675920, 17259518, 6019353, 3923453, 30392544, 15305887, 26517901, 10342826, 13459201

Genes (sub-pathways included) (84): 1133, 1135, 7386, 7387, 7638, 9724, ABCC8, ACSL3, ACSL4, ADCY5, ADCY6, ADCY8, ADRA2A, ADRA2C, AHCYL1, AKAP5, CACNA1A, CACNA1C, CACNA1D, CACNA1E, CACNA2D2, CACNB2, CACNB3, CD36, CHRM3, FFAR1, GCG, GLP1R, GNA11, GNA14, GNA15, GNAI1, GNAI2, GNAQ, GNAS, GNB1, GNB2, GNB3, GNB4, GNB5, GNG10, GNG11, GNG12, GNG13, GNG2, GNG3, GNG4, GNG5, GNG7, GNG8, GNGT1, GNGT2, INS, IQGAP1, ITPR1, ITPR2, ITPR3, KCNB1, KCNC2, KCNG2, KCNJ11, KCNS3, MARCKS, PLCB1, PLCB2, PLCB3, PRKACA, PRKACB, PRKACG, PRKAR1A, PRKAR1B, PRKAR2A, PRKAR2B, PRKCA, RAP1A, RAPGEF3, RAPGEF4, SLC2A1, SLC2A2, SNAP25, STX1A, STXBP1, SYT5, VAMP2